A compound

Properties
  Formula: C20H24N10O13P2
  Exact mass: 674.1000
  Mol weight: 674.41

Reactions
  ATP + GTP <=> 2 Diphosphate + this compound (R10462, EC 2.7.7.86)

Pathways
  Cytosolic DNA-sensing pathway (map04623)
  Shigellosis (map05131)
  Human cytomegalovirus infection (map05163)
  Herpes simplex virus 1 infection (map05168)
  Human immunodeficiency virus 1 infection (map05170)
  Coronavirus disease - COVID-19 (map05171)

Networks
  Human immunodeficiency virus 1 (HIV-1) (nt06161)
  Human cytomegalovirus (HCMV) (nt06167)
  Herpes simplex virus 1 (HSV-1) (nt06168)
  Shigella (nt06182)
  CGAS-STING signaling (nt06520)

This compound is Cyclic GMP-AMP.
KEGG compound C20640
Also called: Cyclic Gp(2'-5')Ap(3'-5'); cGAMP(2'-5')

Cross-references
  PubChem: 172232364
  PDB-CCD: 1SY[PDBj]
